A drug

[Properties]
- Source: Rhus javanica
- Component: Gallotannin, Pentagalloyl-beta-glucose, Hexagalloyl-beta-glucose, Heptagalloyl-beta-glucose, Octagalloyl-beta-glucose, Nonagalloylglucose, Decagalloylglucose, Gallate, m-Digallic acid

[Efficacy]
- Astringent, Hemostatic

The drug described above: Gallnut
KEGG drug D09133
Also called: Sumac gallnut

[Classification]
- Risk category of Japanese OTC drugs > Third-class OTC drugs > Crude drugs > Gallnut
- Crude drugs > Dicot plants: rosids > Simaroubaceae (quassia family)

[Comment]
- Simaroubaceae (quassia family) Rhus javanica leaf gallnut (dried)

[Cross-references]
- PubChem: 96025813
